setdb2 (ZFIN:ZDB-GENE-030131-7093)
Organism: Danio rerio
Type: Gene Ontology causal activity model

Annotated activities:
- setdb2 has histone H3K9 methyltransferase activity [mutant phenotype: PMID 20133783]
- setdb2 acts causally upstream of or within convergent extension involved in gastrulation [genetic interaction: PMID 24892953]
- setdb2 acts causally upstream of or within determination of left/right symmetry [mutant phenotype: PMID 20133783]